Automatic matches of the figure's words to Homo sapiens gene names (unchecked): TLR4, MYD88, MICE, TF, IL6

Caption: Crosstalk between complement and TLR pathways. C5a/C5aR signaling pathway can cooperate with TLR-4 activation by LPS on macrophages. Intermediate signaling pathways JNK and MAPK are activated and thus lead to pro-inflammatory effect by TNF-α, IL6, and IL1-β synthesis. On dendritic cells (DCs), TLR-4 and C5aR cooperate in different manner between mice and human. In vivo experiments have demonstrated an implication in Th1 cells expansion, whereas in human, an anti-inflammatory role of TLR-4/C5aR collaboration has been described by an antagonized effect on IL-12 and IL-23 synthesis by DC.
Paper: Complement System Part II: Role in Immunity. Nicolas S. Merle, et al. Front Immunol. 2015;6:257. PMC4443744, F5
Pathway figure: Crosstalk between complement and TLR pathways
